Mycobacterium avium complex (MAC) pulmonary disease
KEGG disease H02029
Category: Bacterial infectious disease

Nontuberculous mycobacteria (NTM), including Mycobacterium avium complex (MAC), cause opportunistic chronic pulmonary infections. MAC includes M. avium, M. intracellulare, and eight other species, including M. chimaera. MAC pulmonary disease has been described with two types of clinical manifestations: fibrocavitary and nodular bronchiectatic.

Pathogens:
- Mycobacterium intracellulare
- Mycobacterium chimaera
- Mycobacterium avium

Parent group:
- Nontuberculous mycobacterial infection

Classification:
- Human diseases in ICD-11 classification > 01 Certain infectious or parasitic diseases > Mycobacterial diseases > 1B21  Infections due to non-tuberculous mycobacteria
- Genome-based classification of infectious diseases > Bacterial infections > Infections caused by actinobacteria

Cross-references:
- ICD-11: 1B21.0
- MeSH: D009165

References:
- Kang YA and Koh WJ. Antibiotic treatment for nontuberculous mycobacterial lung disease. Expert Rev Respir Med 10:557-68 (2016) doi:10.1586/17476348.2016.1165611
- Matsumura Y et al. Persimmon-derived tannin has bacteriostatic and anti-inflammatory activity in a murine model of Mycobacterium avium complex (MAC) disease. PLoS One 12:e0183489 (2017) doi:10.1371/journal.pone.0183489
